Fkrp mouse PMID:27627455
Organism: Mus musculus
Type: Gene Ontology causal activity model
Gene products: Fkrp

Activities:
1. activity of Fkrp [mutant phenotype: PMID 27627455]
   is causally upstream of or within adult walking behavior [mutant phenotype: PMID 27627455]